Automatic matches of the figure's words to Homo sapiens gene names (unchecked): MAPK1, MAPK3, RXRA, IKBKG, CHUK, RXRB, MAP2K1, IKBKB, MAP2K2, RXRG

Caption: Anti-inflammatory actions of 15dPGJ2 in T. cruzi-infected cardiomyocytes. 15dPGJ2 can exert its effects by binding to PPAR-γ or through interaction with intracellular targets like NF-κB-signaling pathway and Erk MAP kinase cascade. By PPAR-γ-dependent mechanisms, the 15dPGJ2-PPAR-γ complex forms a heterodimer with nuclear retinoid X receptor (RXR) to recognize PPAR-response elements (PPREs) in the promoter region of the target genes thereby stimulating their transcription. In the cytosol, 15dPGJ2 can also bind specific residues in IKK, p50, or p65 of the NF-κB-signaling pathway, or MEK1/2 and Erk1/2 in the MAP kinase pathway leading to functional inactivation of inflammatory target genes. The consequent inhibition of inflammatory factors/mediators by 15dPGJ2 promotes an increase in the number of intracellular parasites.
Paper: Role of PPARs in Trypanosoma cruzi Infection: Implications for Chagas Disease Therapy. Eugenia Hovsepian, et al. PPAR Res. 2012;2012:528435. PMC3289900, Figure 2
Pathway figure: Anti-inflammatory actions of 15dPGJ2 in T
